Pathophysiology of Diabetic neuropathy: Glucose induced osmotic stress, reactive oxygen species (ROS) and antioxidant depletion results in the formation of intense oxidative stress inside neuronal cells
Potential Therapeutic Benefits of Maintaining Mitochondrial Health in Peripheral Neuropathies. Aparna Areti, et al. Curr Neuropharmacol. 2016 Aug;14(6):593-609. PMC4981743, Fig. (1)

Pathophysiology of Diabetic neuropathy: Glucose induced osmotic stress, reactive oxygen species (ROS) and antioxidant depletion results in the formation of intense oxidative stress inside neuronal cells. Glucose is also found to activate JNK and protein kinase pathway (PKC). JNK activation leads to the facilitation of activator protein-1 (AP-1) directed expression of tumor growth factor-β (TGF-β) and other cytokines, which reduces vascular supply to the nervous tissue. Oxidative damage to mitochondria results in release of pro-apoptotic mediators from the mitochondria and also causes damage to electron transport chain components (ETC). This eventually results in apoptosis and bioenergetic dysfunction associated with DN. Glucose induced advanced glycation end products (AGE) and its further association with receptors for AGE (RAGE) also involved in activation of NF-κB heterodimer and thus releases proinflammatory mediators such as interleukin-6 (IL-6), tumor necrosis factor-α (TNF-α), cyclooxygenase-2 (COX-2) release and thus produces neuroinflammation. Further, lack of insulin, neurotrophic signaling leads to reduced PI3K/AKT mediated neurogeneis and thus may promote demyelination observed in chronic neuropathies.
